Organism: Mus musculus
Assembly: Heterodimer

Components:
Itgb1 (Integrin beta-1, UniProt P09055), 1 copy
Itga2 (Integrin alpha-2, UniProt Q62469), 1 copy

Evidence: biological system reconstruction evidence based on orthology evidence used in manual assertion (ECO:0005544)
References: PMID 19693543, PMID 12297042

Complex: Integrin alpha2-beta1 complex
Complex Portal accession: CPX-3115
Also called: alpha-2/beta-1 integrin complex; alpha2-beta1 integrin complex

Cell adhesion, bi-directional signaling receptor which functions as a link between the extra-cellular matrix and the cytoskeleton. Receptor for laminin, collagen, collagen C-propeptides, fibronectin and E-cadherin. It recognizes the sequence G-F-P-G-E-R in a wide array of ligands. It is responsible for adhesion of platelets and other cells to collagens, modulation of collagen and collagenase gene expression, force generation and organization of newly synthesized extracellular matrix.

Properties: Heterodimer of an alpha and a beta subunit. The alpha subunit is composed of an heavy and a light chain linked by a disulfide bond. The ligand-binding site forms in a region at the intersection of the integrin alpha-chain beta-propeller and the betaI domain, with the alpha chain being central in determining ligand specificity.

Gene Ontology: alpha2-beta1 integrin complex (GO:0034666); transmembrane signaling receptor activity (GO:0004888); integrin-mediated signaling pathway (GO:0007229); cell-matrix adhesion (GO:0007160); platelet activation (GO:0030168); extracellular matrix organization (GO:0030198)